daw1 (ZFIN:ZDB-GENE-050419-255)
Organism: Danio rerio
Type: Gene Ontology causal activity model

Annotated activities:
- daw1 acts causally upstream of or within cilium assembly [mutant phenotype: PMID 20568242]
- daw1 acts causally upstream of or within axonemal dynein complex assembly [mutant phenotype: PMID 20568242]
- daw1 acts causally upstream of or within cilium-dependent cell motility [mutant phenotype: PMID 20568242]
- daw1 has no recorded molecular function [no data found: GO_REF:0000015]
- daw1 acts causally upstream of or within determination of left/right symmetry [mutant phenotype: PMID 20568242]